MEN1: innate immunity interactions
Curated in InnateDB. Organism: Homo sapiens.

- EED interacts with MEN1 (physical association). anti bait coimmunoprecipitation, epithelial cell, prostate gland, PMID 24457600; affinity chromatography technology, PMID 24457600
- MEN1 interacts with Casp8 (transcriptional regulation). chromatin immunoprecipitation assays, embryonic fibroblast cell line, PMID 17766243; pull down, PMID 17766243
- MEN1 interacts with Iqgap1 (physical association). tandem affinity purification, insulin secreting cell, insulinoma cell, PMID 19079338
- MLL interacts with MEN1 (physical association). affinity chromatography technology, PMID 16239140; affinity chromatography technology, PMID 16199523; affinity chromatography technology, PMID 16618927; affinity chromatography technology, PMID 19818711; anti tag coimmunoprecipitation, epithelial cell, embryonic kidney cell line, PMID 17671196; affinity chromatography technology, PMID 15199122; affinity chromatography technology, PMID 17671196; affinity chromatography technology, PMID 22327296